Ortholog: von Willebrand factor A domain-containing protein 1
KEGG ortholog K24507
Symbol: VWA1

[Diseases]
* Distal hereditary motor neuropathies (H00856)

[Functional classification]
* KEGG Orthology (KO) > Brite Hierarchies > Protein families: signaling and cellular processes > Domain-containing proteins not elsewhere classified
* Domain-containing proteins not elsewhere classified > Von Willebrand domain-containing proteins > VWA domain-containing proteins

[Genes in model organisms]
* Homo sapiens (human): VWA1
* Mus musculus (house mouse): Vwa1
* Rattus norvegicus (rat): Vwa1
* Danio rerio (zebrafish): vwa1

[References]
* Fitzgerald J et al. WARP is a new member of the von Willebrand factor A-domain superfamily of extracellular matrix proteins. FEBS Lett 517:61-6 (2002) doi:10.1016/s0014-5793(02)02579-6
